TGM4: pathway-derived functional interactions
Reactome functional interaction network. Organism: Homo sapiens.

TGM4 is acted on by [expression control] SP1, SP3.